Elucidation of WW domain ligand binding specificities in the Hippo pathway reveals STXBP4 as YAP inhibitor
Elucidation of WW domain ligand binding specificities in the Hippo pathway reveals STXBP4 as YAP inhibitor. Rebecca E Vargas, et al. EMBO J. 2020 Jan 2;39(1):e102406. PMC6939200, Figure EV5

Under low actin tension, STXBP4 assembles a protein complex comprising α‐catenin, AMOT, LATS, and YAP to promote YAP phosphorylation and cytoplasmic retention. When actin cytoskeleton tension increases, the STXBP4‐centered protein complex is dissembled, resulting in YAP's dephosphorylation and nuclear translocation as well as the subsequent cancer development.

Possible Homo sapiens genes, matched automatically to the figure's text: CTNNB1, CDH1, STXBP4, AMOT, YY1AP1
